4-Hydroxy-3-methylbut-2-enyl diphosphate reductase, chloroplastic (4-hydroxy-3-methylbut-2-enyl diphosphate reductase, chloroplastic, ISPH, UniProt Q94B35)

Organism: Arabidopsis thaliana
EC: 1.17.7.4

Function
Enzyme of the plastid non-mevalonate pathway for isoprenoid biosynthesis that converts 1-hydroxy-2-methyl-2-(E)-butenyl 4-diphosphate into isopentenyl diphosphate (IPP) and dimethylallyl diphosphate (DMAPP). Is essential for chloroplast development.

Reactions catalysed
1-Hydroxy-2-methyl-2-butenyl 4-diphosphate + 2 Hydrogen Ion + 2 Reduced ferredoxin => Isopentenyl pyrophosphate + Water + 2 Oxidized ferredoxin
1-Hydroxy-2-methyl-2-butenyl 4-diphosphate + 2 Reduced ferredoxin + 2 Hydrogen Ion => Dimethylallylpyrophosphate + 2 Oxidized ferredoxin + Water